Dibucaine
Rattus norvegicus, Comparative Toxicogenomics Database, MeSH D003992

Interactions in context:
- Dibucaine inhibits the reaction [Paraquat results in increased cleavage of CASP3 protein] (PMID 25947082)
- Dibucaine inhibits the reaction [Paraquat affects the localization of DIABLO protein] (PMID 25947082)
- Dibucaine inhibits the reaction [Paraquat affects the localization of HTR2A protein] (PMID 25947082)
- Dibucaine inhibits the reaction [Paraquat results in increased cleavage of PARP1 protein] (PMID 25947082)

Effects on cell and tissue processes:
- Dibucaine affects oxidative phosphorylation, in Liver, Mitochondria (PMID 10974198)
- Dibucaine inhibits the reaction [Paraquat results in increased positive regulation of apoptotic process], in PC12 Cells (PMID 25947082)
- Dibucaine inhibits the reaction [Paraquat results in increased positive regulation of cell death], in Mesencephalon, Neurons, Cells, Cultured (PMID 25947082)
- Dibucaine inhibits the reaction [Paraquat results in increased positive regulation of hydrogen peroxide biosynthetic process], in Cells, Mitochondria (PMID 25947082)
- Dibucaine inhibits the reaction [Paraquat results in increased positive regulation of mitochondrial membrane permeability], in Cells (PMID 25947082)
- Dibucaine inhibits the reaction [Paraquat results in decreased positive regulation of mitochondrial membrane potential], in Cells (PMID 25947082)
- Dibucaine results in increased positive regulation of mitochondrial membrane potential, in Cells (PMID 25947082)
- Dibucaine inhibits the reaction [Paraquat results in increased positive regulation of reactive oxygen species biosynthetic process], in Cells (PMID 25947082)
- Dibucaine inhibits the reaction [Paraquat results in increased positive regulation of release of cytochrome c from mitochondria], in Cells (PMID 25947082)
- Dibucaine inhibits the reaction [Paraquat results in increased positive regulation of superoxide anion generation], in Cells, Mitochondria (PMID 25947082)
